MNXR102261: Cytochrome P450 1B1

Reaction: 4-hydroxy-17beta-estradiol + NADP(+) + H2O = H(+) + 17beta-estradiol + O2 + NADPH
Mass and charge balanced.
EC numbers: 1.14.14.1 (unspecific monooxygenase)

The same reaction in each source database:
- BiGG P4501B1r (Cytochrome P450 1B1): H2O H2O + Nicotinamide adenine dinucleotide phosphate + 4,17 dihydroxy estradiol = H+ + Nicotinamide adenine dinucleotide phosphate - reduced + O2 O2 + Estradiol c
- BiGG RE1632C (Quinine 3-Monooxygenase): H2O H2O + Nicotinamide adenine dinucleotide phosphate + 4,17 dihydroxy estradiol = H+ + Nicotinamide adenine dinucleotide phosphate - reduced + O2 O2 + Estradiol c
- SABIO-RK 13321: H+ + NADPH + O2 + Estradiol-17beta = H2O + NADP+ + 4-Hydroxyestradiol-17beta
- VMH P4501B1r: O2 + h + Nicotinamide adenine dinucleotide phosphate - reduced + estradiol => Water + Nicotinamide adenine dinucleotide phosphate + 4,17 dihydroxy estradiol
- VMH RE1632C: O2 + h + Nicotinamide adenine dinucleotide phosphate - reduced + estradiol => Water + Nicotinamide adenine dinucleotide phosphate + 4,17 dihydroxy estradiol
